# Ptdss1
Organism: Mus musculus
Protein name: Phosphatidylserine synthase 1

Receptors in cell-cell communication lists:
- Jmjd6 (Bifunctional arginine demethylase and lysyl-hydroxylase JMJD6): listed by Baccin 2020, Cain 2020, LIANA mouse consensus, NicheNet v1, OmniPath ligrecextra, Skelly 2018; stimulation; membrane ligand; curators' verdict: irrelevant; PMID 10811223
- Scarb1 (Scavenger receptor class B member 1): listed by Baccin 2020, Cain 2020, LIANA mouse consensus, NicheNet v1, OmniPath ligrecextra, Skelly 2018; stimulation; membrane ligand; curators' verdict: irrelevant; PMID 8999945, 12016218
- Erbb2 (Receptor tyrosine-protein kinase erbB-2): listed by NicheNet v1; predicted